Curated chemical-gene interactions, Comparative Toxicogenomics Database
Organism: Gallus gallus

The compound results in decreased activity of protein:
- CYP1A1 (PMID 23474502)

Interactions in context:
- the compound inhibits the reaction [CYP1A1 protein results in increased metabolism of 7-methoxyresorufin] (PMID 23474502)

Compound: furafylline (MeSH C050131)
